MNXR203663: reaction in the MetaNetX namespace

Reaction: adenosine 3',5'-bisphosphate + a 6-O-sulfo-N-acetyl-beta-D-glucosaminyl-(1->3)-beta-D-galactosyl-(1->4)-N-acetyl-beta-D-glucosaminyl derivative = 3'-phosphoadenylyl sulfate + an N-acetyl-beta-D-glucosaminyl-(1->3)-beta-D-galactosyl-(1->4)-N-acetyl-beta-D-glucosaminyl derivative
Not balanced or not checked.

The same reaction in each source database:
- Rhea 82911: an N-acetyl-beta-D-glucosaminyl-(1->3)-beta-D-galactosyl-(1->4)-N-acetyl-beta-D-glucosaminyl derivative + 3'-phosphoadenylyl sulfate = a 6-O-sulfo-N-acetyl-beta-D-glucosaminyl-(1->3)-beta-D-galactosyl-(1->4)-N-acetyl-beta-D-glucosaminyl derivative + adenosine 3',5'-bisphosphate + H(+)
